rx3 (ZFIN:ZDB-GENE-990415-238)
Organism: Danio rerio
Type: Gene Ontology causal activity model

Annotated activities:
- rax acts causally upstream of or within cell fate specification [PMID 16300752]
- rax acts causally upstream of or within eye development [PMID 15183718]
- rax acts causally upstream of or within camera-type eye morphogenesis [PMID 12947416]
- rax acts causally upstream of or within retina development in camera-type eye [PMID 12947416]
- rax acts causally upstream of or within adenohypophysis development [PMID 17373855]
- rax acts causally upstream of or within embryonic camera-type eye morphogenesis [PMID 16300752]
- rax acts causally upstream of or within eye field cell fate commitment involved in camera-type eye formation [PMID 24026122]
- rax acts causally upstream of or within neural crest cell migration [PMID 18498099]
- rax acts causally upstream of or within hypothalamus development [PMID 27317806]
- rax acts causally upstream of or within forebrain development [PMID 16818451]